Pathway: lipoprotein biosynthesis (diacylglyceryl transfer)
Organism: Staphylococcus aureus (strain N315)

Class: Protein modification

Member: Phosphatidylglycerol--prolipoprotein diacylglyceryl transferase, gene lgt (SA0716), UniProt P60962, EC 2.5.1.145
  L-cysteinyl-[prolipoprotein] + a 1,2-diacyl-sn-glycero-3-phospho-(1'-sn-glycerol) = an S-1,2-diacyl-sn-glyceryl-L-cysteinyl-[prolipoprotein] + sn-glycerol 1-phosphate + H(+) [RHEA:56712]
  Location: Cell membrane; Multi-pass membrane protein
  Evidence for the pathway: by sequence model
